EC 2.7.1.24: dephospho-CoA kinase (BRENDA) (part 2 of 2)
Reaction: ATP + 3'-Dephospho-CoA = ADP + CoA

Shimosaka, T.; Makarova, K.S.; Koonin, E.V.; Atomi, H. Identification of dephospho-coenzyme A (dephospho-CoA) kinase in Thermococcus kodakarensis and elucidation of the entire CoA biosynthesis pathway in Archaea (2019), mBio, 10, e01146-19 .
Organisms: Thermococcus kodakarensis, Thermococcus kodakarensis ATCC BAA-918, Thermococcus kodakarensis JCM 12380
Protein: TK1697 (Q5JIY7) [Thermococcus kodakarensis, Thermococcus kodakarensis ATCC BAA-918, Thermococcus kodakarensis JCM 12380]
Substrates and products: ATP + 3'-dephospho-CoA -> ADP + CoA (low activity) [Thermococcus kodakarensis, Thermococcus kodakarensis JCM 12380, Thermococcus kodakarensis ATCC BAA-918]; GTP + 3'-dephospho-CoA -> GDP + CoA (gene TK1697 encodes a GTP-dependent dephospho-CoA kinase) [Thermococcus kodakarensis, Thermococcus kodakarensis JCM 12380, Thermococcus kodakarensis ATCC BAA-918]; when NADx02, ADP, AMP, adenosine, or ribose are substituted for dephospho-CoA as phosphate acceptors, no detectable amount of GDP is produced, indicating specificity of the TK1697 protein toward dephospho-CoA. GTP is the preferred phosphate donor [Thermococcus kodakarensis, Thermococcus kodakarensis JCM 12380, Thermococcus kodakarensis ATCC BAA-918]
Inhibitors (-): excess concentrations of CoA inhibit growth [Thermococcus kodakarensis]; UTP (at high concentrations) [Thermococcus kodakarensis]
KM: Michaelis-Menten kinetics [Thermococcus kodakarensis]; 0.14 mM for 3'-dephospho-CoA (pH 8.0, 80°C, recombinant enzyme) [Thermococcus kodakarensis]; 0.26 mM for GTP (pH 8.0, 80°C, recombinant enzyme) [Thermococcus kodakarensis]
kcat: 5.57 s-1 for 3'-dephospho-CoA (pH 8.0, 80°C, recombinant enzyme) [Thermococcus kodakarensis]; 6.68 s-1 for GTP (pH 8.0, 80°C, recombinant enzyme) [Thermococcus kodakarensis]
kcat/KM: 25.69 mM-1 s-1 for GTP (pH 8.0, 80°C, recombinant enzyme) [Thermococcus kodakarensis]; 39.79 mM-1 s-1 for 3'-dephospho-CoA (pH 8.0, 80°C, recombinant enzyme) [Thermococcus kodakarensis]
Function: evolution (enzyme DPCK, encoded by the TK1697 gene of Thermococcus kodakarensis is not homologous to the classical DPCK from bacteria and eukaryotes but is distantly related to bacterial and eukaryotic thiamine diphosphokinases. Orthologues of TK1697 are widely distributed in archaea, suggesting that this form of DPCK is responsible for the last step of CoA biosynthesis in most of the archaea) [Thermococcus kodakarensis]; malfunction (disruption of the TK1697 results in CoA auxotrophy) [Thermococcus kodakarensis]; metabolism (the pathway for CoA biosynthesis in archaea compared to those of plants and bacteria, overview) [Thermococcus kodakarensis]; physiological function (TK1697 gene-encoded DPCK contributes to CoA biosynthesis in Thermococcus kodakarensis. CoA is utilized in a wide range of metabolic pathways, and its biosynthesis is essential for life) [Thermococcus kodakarensis]
Variants: disruption of the TK1697 resulting in CoA auxotrophy. The DELTATK1697 mutant is inoculated in ASW-YT-pyruvate-agmatine medium, but no growth is observed. When 1 mM CoA is added to the medium, the growth defect is partially complemented, with lower growth rate and less cell yield than the wild-type strain KPD1. In the strain transformed with pRPETK1697, the growth defect is almost fully complemented [Thermococcus kodakarensis]
Subunits: monomer (1 * 19657, sequence calculation) [Thermococcus kodakarensis]
Molecular weight: 20800 Da (recombinant enzyme, gel filtration) [Thermococcus kodakarensis]
pH optimum: 8 (recombinant enzyme) [Thermococcus kodakarensis]
pH range: 7-9 (over 60% of maximal activity within this range) [Thermococcus kodakarensis]
Temperature optimum: 80 °C (recombinant enzyme) [Thermococcus kodakarensis]
Temperature range: 70-90 °C (over 50% of maximal activity within this range) [Thermococcus kodakarensis]
Thermal stability: 70-80 °C (purified recombinant enzyme, pH 8.0, 2 h, no loss of activity) [Thermococcus kodakarensis]; 90 °C (purified recombinant enzyme, pH 8.0, half-life at 90°C is 24 min) [Thermococcus kodakarensis]
Cloning: gene TK1697, DNA and amino acid sequence determination and analysis, recombinant expression in Escherichia coli [Thermococcus kodakarensis]
Purification: recombinant enzyme from Escherichia coli to homogeneity [Thermococcus kodakarensis]
Names used: dephospho-CoA kinase [Thermococcus kodakarensis]; dephospho-coenzyme A kinase [Thermococcus kodakarensis]; DPCK [Thermococcus kodakarensis]; GTP-dependent dephospho-CoA kinase (UniProt) [Thermococcus kodakarensis]; GTP-dependent DPCK [Thermococcus kodakarensis]; TK1697 [Thermococcus kodakarensis]